Text mining of the figure suggests these Homo sapiens genes: BACE1, IL1B, BAX, BDNF, BCHE, CAT, LPO, ACHE

Caption: Multi-target mechanism displayed by Rutaceae family plant extracts and carbazole alkaloids in neurodegenerative diseases. Phyto extracts and carbazole alkaloids from Rutaceae family exerted a multi-target approach in ameliorating symptoms of AD. PP2A and BDNF activity/expression was decreased in AD, which stimulated the hyper-phosphorylation of Tau and APP, leading to overproduction of Aβ. Phyto-carbazoles prevented Aβ aggregation by inhibiting cleavage of the APP by BACE-I, as well as by upregulating the expression of PP2A and BDNF. This caused a shift in the non-amyloidogenic pathway and reduced the levels of produced Aβ. A number of phyto-carbazoles were shown to reduce the levels of pro-inflammatory cytokines and inflammatory mediators (IL-6, IL-1β, NF-kβ, TNF-α, iNOS, COX-2). Nrf2/HO-1 was an antioxidant signaling pathway, which was required for neuronal cell proliferation and survival. Down-regulation of this pathway was associated with various NDs. Phyto-carbazoles provided the neuroprotection by upregulating the expressions of the Nrf2/OH-1 pathway. They also reduced the oxidative stress by increasing the levels of antioxidant enzymes (SOD, CAT, GSH, GRD, GPx) and reducing lipid peroxidation (LPO). Caspase-3 and Bax were responsible for neuronal death and were up-regulated in AD. Phyto-carbazoles down-regulated their expressions and prevented apoptosis. ACh, a neurotransmitter essential for processing memory and learning, was decreased in both concentration and function in AD. Decreased levels of ACh could be restored by the AChE and BChE inhibitory activity of phyto-carbazole alkaloids. Overproduction of NO was linked to neuroinflammation, mitochondrial dysfunction and neurotoxicity in NDs. The increased levels of NO were also controlled by phyto-carbazole and plant extracts from the Rutaceae family. Abbreviations: Aβ: Amyloid beta; ACh: Acetylcholine; APP: Amyloid Precursor Protein; AChE: Acetyl Cholinesterase Enzyme; BACE 1: Beta-Secretase 1; Bax: BCL2 Associated X; BChE: Butyl Cholinesterase Enzyme; BDNF: Brain-Derived Neurotrophic Factor; CAT: Catalase; COX-2: Cycloxygenase-2; GSH: Reduced Glutathione; GRD: Glutathione Reductase; GPX: Glutathione Peroxidase; HO-1: Heme Oxygenase-1; iNOS: inducible Nitric Oxide Synthase; IL: Interleukin; NO: Nitric Oxide; NF-kβ: Nuclear Factor Kappa B; Nrf2: Nuclear factor erythroid 2–Related Factor 2; PP2A: Protein Phosphatase 2A; SOD: Superoxide Dismutase; TNF-α: Tumor Necrosis factor-α.
Paper: Phyto-Carbazole Alkaloids from the Rutaceae Family as Potential Protective Agents against Neurodegenerative Diseases. Mario A. Tan, et al. Antioxidants (Basel). 2022 Mar;11(3):493. PMC8944741, F7
Pathway figure: Phyto-Carbazole Alkaloids from the Rutaceae Family as Potential Protective Agents against Neurodegenerative Diseases
